Type: synthetic organic

Targets:
epidermal growth factor receptor [EGFR] (inhibitor, inhibition; pIC50 9.2; human)
epidermal growth factor receptor [EGFR] (inhibitor, inhibition; pIC50 9.5; human)
epidermal growth factor receptor [EGFR] (inhibitor, inhibition; pIC50 9.0; human)
epidermal growth factor receptor [EGFR] (inhibitor, inhibition; pIC50 9.3; human)

Ligand: emupertinib